Organism: Homo sapiens

Regulation collected from pathway and interaction resources:
ESR1 (Estrogen receptor) induces transcription of [this gene product] [ExTRI, GEREDB, SIGNOR, TRRUST, DoRothEA confidence D; PMID 19546240]
HNF1A (Hepatocyte nuclear factor 1-alpha) induces transcription of [this gene product] [ExTRI, NTNU.Curated; PMID 17050649]
SP1 (Transcription factor Sp1) induces transcription of [this gene product] [DoRothEA-A, ExTRI, GEREDB, HTRI, HTRIdb, SIGNOR, TRRUST, DoRothEA confidence A; PMID 19546240]
Small molecules without a cited paper, each acts on [this gene product]: 2733526 [CancerDrugsDB]

Intercellular roles and location: intracellular, transmembrane

Target: UGT1A4
Identifier: P22310
Protein name: UDP-glucuronosyltransferase 1A4